# probable major facilitator superfamily (MFS) transporter probable MFS transporter (PA2092)

Organism: Pseudomonas aeruginosa PAO1
Location: Cytoplasmic Membrane
General function: transmembrane transport